MNXR122350: reaction in the MetaNetX namespace

Reaction: levopiramadiene-diol (MNXM12103) + an oxidized flavin (MNXM729100) + H2O (WATER) = a reduced flavin (MNXM728238) + levopimaradienol (MNXM734877) + O2 (MNXM735438)
Not balanced or not checked.

The same reaction in each source database:
- MetaCyc RXN-8517: levopimaradienol + a reduced [NADPH-hemoprotein reductase] + dioxygen => levopiramadiene-diol + an oxidized [NADPH-hemoprotein reductase] + H2O
